KYA1797K
Homo sapiens, Comparative Toxicogenomics Database, MeSH C000631482

Interactions in context:
- KYA1797K promotes the reaction [andrographolide results in decreased expression of CTNNB1 protein] (PMID 35917943)

Effects on cell and tissue processes:
- KYA1797K promotes the reaction [andrographolide results in decreased positive regulation of cell migration], in Bone and Bones, Cell Line, Tumor (PMID 35917943)
- KYA1797K promotes the reaction [andrographolide results in decreased positive regulation of cell population proliferation], in Bone and Bones, Cell Line, Tumor (PMID 35917943)
